Pathway figure: Combinatorial cytokine regulation of iNOS expression in IMF
Paper: Intestinal Myofibroblasts Produce Nitric Oxide in Response to Combinatorial Cytokine Stimulation. JIANFENG WU, et al. J Cell Physiol. ;228(3):572-580. PMC4096962, F6
Possible Homo sapiens genes, matched automatically to the figure's text: IFNG, STAT1, IL1B

Caption: Model of combinatorial cytokine regulation of iNOS expression in IMF. Stimulation of IMF with TNFα increases expression of IFNγRI and thereby sensitizes the cell to respond to IFNγ (A). Subsequent exposure to IFNγ triggers activation of JAK/STAT and Akt/NF-κB pathways that lead to increased expression of iNOS (B). Alternatively, stimulation of IMF with IFNγ increases the expression of TNFRII and thereby sensitizes the cell to respond to TNFα (A). Subsequent exposure to TNFα alone or in combination with IL-1α/β triggers activation of an Akt/NF-κB pathway that leads to increased expression of iNOS (B).
